Butanoate metabolism in Escherichia coli DH5[alpha]
Subsystem of iEC1368_DH5a, a genome-scale metabolic model of Escherichia coli DH5[alpha]. It holds 2 reactions and 3 genes.
The model file names no subsystems; reactions are grouped by the subsystem or pathway that their identifiers have in BiGG, VMH, KEGG or MetaCyc, so a group may be only a fragment of its pathway.

- CO2 + H2O <=> H+ + Bicarbonate in the cytosol. HCO3 equilibration reaction (EC 4.2.1.1), encoded by Can or Deleted.
- (R)-3-Hydroxybutanoate + NAD+ => Acetoacetate + H+ + NADH in the cytosol. 3-HYDROXYBUTYRATE-DEHYDROGENASE-RXN (EC 1.1.1.30), encoded by YgbJ.

Genes: Can, Deleted, YgbJ